Punicalagin
KEGG compound C22601

[Properties]
- Formula: C48H28O30
- Exact mass: 1084.0665
- Mol weight: 1084.71

[Reactions]
- Punicalagin <=> Punicalin + Ellagic acid (R13523, EC 3.1.1.124)
- Punicalagin + 2 H2O <=> Punicalin + Hexahydroxydiphenic acid (R13524, EC 3.1.1.124)

[Classification]
- Dietary phytochemicals [br08012.html] > Other phytochemicals

[Cross-references]
- PubChem: 497619960
